anthocyanidin sambubioside biosynthesis

Organisms with evidence: Arabidopsis thaliana
Source: MetaCyc

Reaction steps:
1. pelargonidin-3-O-β-D-glucoside + UDP-α-D-xylose => pelargonidin 3-O-β-D-sambubioside + UDP + 2 H+ (EC 2.4.2.51; RXN-16777)
   enzyme: pelargonidin 3-O-glucoside 2''-O-xylosyltransferase, gene not recorded (protein anthocyanidin 3-O-glucoside 2''-O-xylosyltransferase)
2. UDP-α-D-glucose + pelargonidin 3-O-β-D-sambubioside => pelargonidin 5-O-β-D-glucoside 3-O-β-D-sambubioside + UDP (EC 2.4.1.295; RXN-16779)
   enzyme: pelargonidin 3-O-sambubioside 5-O-glucosyltransferase, gene not recorded (protein anthocyanidin 3-O-sambubioside 5-O-glucosyltransferase); inhibited by zinc dichloride, copper sulfate, 2-methoxyethanol
3. cyanidin-3-O-β-D-glucoside + UDP-α-D-xylose => cyanidin 3-O-β-D-sambubioside + UDP + H+ (EC 2.4.2.51; RXN-15326)
   enzyme: cyanidin 3-O-glucoside 2-O"-xylosyltransferase [Arabidopsis thaliana], encoded by UGT79B1 (At5g54060)
   enzyme: cyanidin 3-O-glucoside 2''-O-xylosyltransferase, gene not recorded (protein anthocyanidin 3-O-glucoside 2''-O-xylosyltransferase); inhibited by iron(II) sulfate, copper sulfate, cobalt chloride, zinc dichloride, 2-methoxyethanol
4. UDP-α-D-glucose + cyanidin 3-O-β-D-sambubioside => cyanidin 5-O-β-D-glucoside 3-O-β-D-sambubioside + UDP (EC 2.4.1.295; RXN-16780)
   enzyme: cyanidin 3-O-sambubioside 5-O-glucosyltransferase, gene not recorded (protein anthocyanidin 3-O-sambubioside 5-O-glucosyltransferase); inhibited by copper sulfate, zinc dichloride, 2-methoxyethanol
5. delphinidin-3-O-β-D-glucoside + UDP-α-D-xylose => delphinidin 3-O-β-D-sambubioside + UDP + H+ (EC 2.4.2.51; RXN-16778)
   enzyme: delphinidin 3-O-glucoside 2''-O-xylosyltransferase, gene not recorded (protein anthocyanidin 3-O-glucoside 2''-O-xylosyltransferase)

Genes (1): UGT79B1

Identifier: PWY-7678
Pathway class: Anthocyanin Biosynthesis; Metabolic Clusters
Linked pathways: delphinidin-3-O-β-D-glucoside -> anthocyanin biosynthesis (delphinidin 3-O-glucoside); cyanidin-3-O-β-D-glucoside -> anthocyanin biosynthesis; pelargonidin-3-O-β-D-glucoside -> anthocyanin biosynthesis
Expected taxonomic range: Magnoliopsida
Expected taxonomic range: Magnoliopsida
